Automatic matches of the figure's words to Homo sapiens gene names (unchecked): CGAS, APC, MX1, IRF3

Caption: Ionizing radiation leads to the release of tumor associated antigens (TAA) and damaged DNA that can stimulate the production of type-I interferon via the cGAS/STING pathway in tumor cells. The subsequent secretion of IFN-I and interferon-stimulated genes (including CXCL10) promote the recruitment and activation of BATF3-DCs. Once in the tumor, BATF3-DCs take up the TAA and tumor-derived DNA to further stimulate the production of IFN-I. Activated BATF3-DCs then migrate to the tumor draining lymph node where they can prime CD8+ T cells to initiate cytotoxic T-cell responses. Once activated, cytotoxic T lymphocytes (CTLs) migrate to the irradiated tumor and eliminate residual cancer cells, and to distant metastatic sites leading to systemic tumor regression (abscopal effect).
Paper: Immunological mechanisms responsible for radiation-induced abscopal effect. María E. Rodríguez-Ruiz, et al. Trends Immunol. 2018 Aug;39(8):644-655. PMC6326574, F1
Pathway figure: Immunological mechanisms responsible for radiation-induced abscopal effect
